Cacna1i (MGI:MGI:2178051)
GO-CAM causal activity model. Organism: Mus musculus.

Annotated activities:
- Cacna1i has low voltage-gated calcium channel activity [sequence orthology: GO_REF:0000008]
- Cacna1i acts causally upstream of or within calcium ion transport [sequence orthology: GO_REF:0000008]
- Cacna1i acts causally upstream of or within regulation of membrane potential [sequence orthology: GO_REF:0000008]
- Cacna1i acts causally upstream of or within sleep [mutant phenotype: PMID 21808016]
- Cacna1i acts causally upstream of or within neuronal action potential (occurs in reticular thalamic nucleus; occurs in neuron of the forebrain) [mutant phenotype: PMID 21808016]